UGGT2, UDP-glucose glycoprotein glucosyltransferase 2 (Macaca mulatta)

Lipid-related gene in the LIPID MAPS Proteome Database (LMP014992). Gene ID 697784.

Alternate names: UDP-glucose glycoprotein glucosyltransferase 2;
Map Location: chromosome:17